Relations of Homo sapiens BHMT in Comparative Toxicogenomics Database, through Pathway Commons
This database curates links between chemicals and genes. Its gene-to-gene pairs are inferred by rule, often only because both genes are linked to the same chemical, so the cited papers may not show a direct effect.

BHMT controls consumption of Methylmethionine sulfonium salt [PMID 18230605]; glycine betaine [PMID 8798461, 9281325, 18230605, 18457970, 23665415].
BHMT has its expression controlled by NOG [PMID 27188386]; PPARA [PMID 19710929]; PPARG [PMID 16197558].
BHMT is affected by 2,2',4,4'-Tetrabromodiphenyl ether [PMID 31675489]; 2,4,6-tribromophenol [PMID 31675489]; 2,4-dibromophenyl 2,4,6-tribromophenyl ether [PMID 31675489]; 3,3',5,5'-tetrabromobisphenol A [PMID 31675489]; Arsenic [PMID 18487201]; CGP 52608 [PMID 28238834]; L-methionine [PMID 18230605]; O-methyleugenol [PMID 32234424]; aflatoxin B1 [PMID 14600272, 21641981, 27153756]; all-trans-retinoic acid [PMID 18230668, 19960509]; arsenite(3-) [PMID 23974009]; benzo[a]pyrene [PMID 19770486, 21632981, 26238291, 27901495]; bis(2-ethylhexyl) phthalate [PMID 31163220]; bisphenol A [PMID 30903817, 31675489, 32145629]; ciglitazone [PMID 16197558]; copper(II) sulfate [PMID 19549813]; cyclosporin A [PMID 20106945, 21632981, 25562108, 27989131]; decabromodiphenyl ether [PMID 31675489]; dorsomorphin [PMID 27188386]; pirinixic acid [PMID 19710929]; quercetin [PMID 21565894, 21632981]; sunitinib [PMID 31533062]; tert-butyl hydroperoxide [PMID 27509014]; trichostatin A [PMID 24935251]; tris(2-butoxyethyl) phosphate [PMID 29024780].
BHMT is affected by urethane [PMID 28818685]; valproic acid [PMID 23179753, 24383497, 24935251, 25979313, 26272509, 27188386 and 3 more].
BHMT is in a complex with RORA.